MNXR97281: Digalactosyl-diacylglycerol galactohydrolase (18:1(9Z)/16:1(7Z))

Reaction: D-Galactose (MNXM1364488) + Monogalactosyldiacylglycerol (1-(9Z)-octadecenoyl,2-(7Z)-hexadecenoyl, 18:1(9Z)/16:1(7Z)) (MNXM147156) = Digalactosyldiacylglycerol (1-(9Z)-octadecenoyl,2-(7Z)-hexadecenoyl, 18:1(9Z)/16:1(7Z)) (MNXM146271) + H2O (WATER)
Not balanced or not checked.
Compounds:
- D-Galactose (MNXM1364488; biggM:gal), C6H12O6, charge 0, SMILES OC[C@H]1O[C@H](O)[C@H](O)[C@@H](O)[C@H]1O
- Monogalactosyldiacylglycerol (1-(9Z)-octadecenoyl,2-(7Z)-hexadecenoyl, 18:1(9Z)/16:1(7Z)) (MNXM147156; biggM:mgdg1819Z1617Z)
- Digalactosyldiacylglycerol (1-(9Z)-octadecenoyl,2-(7Z)-hexadecenoyl, 18:1(9Z)/16:1(7Z)) (MNXM146271; biggM:dgdg1819Z1617Z)
- H2O (WATER; mnx:WATER), H2O, charge 0, SMILES [H]O[H]

The same reaction in each source database:
- BiGG DGDGGH1819Z1617Z (Digalactosyl-diacylglycerol galactohydrolase (18:1(9Z)/16:1(7Z))): D-Galactose + Monogalactosyldiacylglycerol (1-(9Z)-octadecenoyl,2-(7Z)-hexadecenoyl, 18:1(9Z)/16:1(7Z)) = Digalactosyldiacylglycerol (1-(9Z)-octadecenoyl,2-(7Z)-hexadecenoyl, 18:1(9Z)/16:1(7Z)) + H2O H2O
